NSRP1: innate immunity interactions
Curated in InnateDB. Organism: Homo sapiens.

- APP interacts with NSRP1 (physical association). protein array, PMID 21832049
- Phosphorylation of NSRP1 by SRPK2 (phosphorylation reaction; SRPK2 as enzyme, NSRP1 as enzyme target). protein kinase assay, PMID 23602568
- Phosphorylation of NSRP1 by SRPK1 (phosphorylation reaction; SRPK1 as enzyme, NSRP1 as enzyme target). protein kinase assay, PMID 23602568